Pathway figure: Roles of cation-chloride cotransporters (CCCs) in cell osmoregulation
Paper: Targeting the WNK-SPAK/OSR1 Pathway and Cation-Chloride Cotransporters for the Therapy of Stroke. Sunday Solomon Josiah, et al. Int J Mol Sci. 2021 Feb;22(3):1232. PMC7865768, F1

Caption: Roles of cation-chloride cotransporters (CCCs) in cell osmoregulation. Intracellular osmolarity changes activate cellular volume regulation. Under hypertonic extracellular conditions of cell shrinkage due to water extrusion from the cell, a counter-response of regulatory volume increase (RVI) restores normal cell volume. In this condition, the WNK-SPAK/OSR1 pathway is activated leading to the phosphorylation of the CCCs. This activates NKCC1 and inhibits KCC, leading to the NKCC1-mediated influx of Na+, K+, and Cl− along with water, thus restoring cell volume. On the contrary, under hypotonic stress conditions of cell swelling, the cell activates a regulatory volume decrease (RVD). The WNK-SPAK/OSR1 pathway remains inactive and NKCC1 and KCCs are dephosphorylated. This stimulates KCC3 but inhibits NKCC1 leading to the efflux K+ and Cl− along with water, and cell volume decrease. NKCC1, K+-Cl− cotransporters; KCC3, K+-Cl− cotransporter 3; WNK, with-no-lysine kinase; SPAK, STE20/SPS1-related proline/alanine rich kinase; OSR1, oxidative stress response kinase; AQP4, aquaporin. Part of figure elements were adapted from Huang et al. [].
